JWS Online model lavrentovich1-user

Info! Removed 7 unused DataGenerator from this document
 Edit

lavrentovich1

A mathematical model of spontaneous calcium(II) oscillations in astrocytes.

  • Maxim Lavrentovich
  • Sheryl Hemkin
J. Theor. Biol. 2008; 251 (4): 553-560
Abstract
Astrocytes exhibit oscillations and waves of Ca2+ ions within their cytosol and it appears that this behavior helps facilitate the astrocyte's interaction with its environment, including its neighboring neurons. Often changes in the oscillatory behavior are initiated by an external stimulus such as glutamate, recently however, it has been observed that oscillations are also initiated spontaneously. We propose here a mathematical model of how spontaneous Ca2+ oscillations arise in astrocytes. This model uses the calcium-induced calcium release and inositol cross-coupling mechanisms coupled with a receptor-independent method for producing inositol (1,4,5)-trisphosphate as the heart of the model. By computationally mimicking experimental constraints we have found that this model provides results that are qualitatively similar to experiment.

1e-06 mole
1e-06 mole litre^(-1.0)
1e-06 mole litre^(-1.0) second^(-1.0)
1.0 second^(-1.0)
1.0 dimensionless
Compartments (id, dimensions, size)
ER Endoplasmic Reticulum 3.0 1.0
compartment Cytoplasm 3.0 1.0
Species (id, initial quantity, compartment)
X Cytoplasmic Calcium 0.1 compartment (Cytoplasm)
Y Calcium in ER 1.5 ER (Endoplasmic Reticulum)
Z IP3 0.1 compartment (Cytoplasm)

Reactions (id, equation, then rate law)
R1 vin ∅ > X

compartment * vin
R2 Calcium export from cell X > ∅

compartment * kout * X
R3 CICR Y > X

ER * 4 * vM3 * pow(k_CaA, n) * (pow(X, n) / ((pow(X, n) + pow(k_CaA, n)) * (pow(X, n) + pow(k_CaI, n)))) * (pow(Z, m) / (pow(Z, m) + pow(kip3, m))) * (Y - X)
R4 serca X > Y

compartment * vM2 * pow(X, 2) / (pow(X, 2) + pow(k2, 2))
R5 Leak flux Y > X

ER * kf * (Y - X)
R6 PLC ∅ > Z

compartment * vp * pow(X, 2) / (pow(X, 2) + pow(kp, 2))
R7 IP3 degradation Z > ∅

compartment * kdeg * Z

Global parameters

Id Value
k2 0.1 uM
k_CaA 0.15 uM
k_CaI 0.15 uM
kdeg 0.08 sec_1
kf 0.5 sec_1
kip3 0.1 uM
kout 0.5 sec_1
kp 0.3 uM
m 2.2 dimensionless
n 2.02 dimensionless
vM2 15.0 uM_sec_1
vM3 40.0 sec_1
vin 0.05 uM_sec_1
vp 0.05 uM_sec_1

Local parameters

Id Value Reaction

Assignment rules

Rate rules

Algebraic rules

Trigger Assignments